MNXR129697: glutathione transferase

Reaction: 4-Chloro-3,5-dinitrobenzoic acid + glutathione = S-(3,5-Dinitrobenzoyl)glutathione + chloride
Not balanced or not checked.
EC numbers: 2.5.1.18 (glutathione transferase)

The same reaction in each source database:
- SABIO-RK 10413: Reduced glutathione + 4-Chloro-3,5-dinitrobenzoic acid = HCl + S-(3,5-Dinitrobenzoyl)glutathione
